Ligand: MT-II
Type: peptide

Targets:
- MC1 receptor [MC1R] (agonist, full agonist; pIC50 9.4; human; PMID 12007532, 2535874)
- MC3 receptor [MC3R] (agonist, full agonist; pKi 8.3; human; PMID 10493100)
- MC4 receptor [MC4R] (agonist, full agonist; pKi 8.2-8.8; human; PMID 2535874, 10493100, 11101306)
- MC5 receptor [MC5R] (agonist, full agonist; pIC50 9.0; human; PMID 12007532)